N-Nitrososarcosine
KEGG compound C19286

Properties:
Formula: C3H6N2O3
Exact mass: 118.0378
Mol weight: 118.0913

Cross-references:
CAS: 13256-22-9
PubChem: 124489958
ChEBI: 82363
